INIP (Homo sapiens): relations recorded in Comparative Toxicogenomics Database
Pathway Commons computed the links between genes from records about chemicals. Many just mean that two genes share a chemical or a treatment in the cited papers.

INIP has its state changed by ABCB1 [PMID 25728017, 28903495]; ALAD [PMID 16341691, 19515364, 20510440, 28903495, 30025905, 30081045]; ALDH2 [PMID 28212632, 28903495]; AQP7 [PMID 11972053, 32406909]; AQP9 [PMID 11972053, 19341753, 32406909]; AS3MT [PMID 28537708, 32406909]; BACH1 [PMID 28903495, 36096218]; CTSL [PMID 23968587, 32406909]; GCLM [PMID 25728017, 28903495]; GSTO1 [PMID 16930657, 32406909]; GSTT1 [PMID 25728017, 28903495]; HECTD4 [PMID 28212632, 28903495]; MT2A [PMID 22005883, 28903495]; MYL2 [PMID 28212632, 28903495]; PNP [PMID 12928150, 19248796, 32406909]; SLC11A2 [PMID 25483413, 28903495]; SLC4A7 [PMID 17687451, 28903495]; SLCO1B1 [PMID 16479312, 32406909]; STIM1 [PMID 24953315, 28903495]; TRPC1 [PMID 24953315, 28903495]; VDR [PMID 19515364, 20692022, 23433214, 28903495].
INIP is affected by Lactic Acid [PMID 30851411]; Resveratrol [PMID 23557933]; aflatoxin B1 [PMID 27153756]; arsenite(3-) [PMID 32406909]; atrazine [PMID 22378314]; benzo[a]pyrene diol epoxide I [PMID 20018196]; bisphenol A [PMID 33376534]; cadmium dichloride [PMID 26472689]; chloropicrin [PMID 26352163]; copper(II) sulfate [PMID 19549813]; crocidolite asbestos [PMID 29523930]; cyclosporin A [PMID 25562108]; doxorubicin [PMID 29803840]; ethanol [PMID 29432896]; hydrogen peroxide [PMID 18951874]; lead(0) [PMID 28903495]; nickel atom [PMID 23195993]; silicon dioxide [PMID 23806026]; testosterone [PMID 33359661]; theophylline [PMID 18951874]; trichostatin A [PMID 28542535].
INIP is in a complex with G3BP1.